# Terazosin
KEGG compound C07127
Also called: Terazosine

## Properties
* Formula: C19H25N5O4
* Exact mass: 387.1907
* Mol weight: 387.43

## Comment
* Same as: D08569

## Cross-references
* CAS: 63590-64-7
* PubChem: 9337
* ChEBI: 9445
* J-GLOBAL: J19.669J
